AMPs and cooperative defence responses
Cooperative interaction of antimicrobial peptides with the interrelated immune pathways in plants. Mohammad Reza Bolouri Moghaddam, et al. Mol Plant Pathol. 2016 Apr;17(3):464-471. PMC6638509, F1

AMPs and cooperative defence responses. The innate immune system of plants includes cellular signalling based on hormones and small metabolites, including sugars (Bolouri Moghaddam and Van den Ende, ). Classical immunity (black arrows) includes the recognition of MAMPs by PRRs, whereas sweet immunity (blue arrows) can be activated by changes to the sucrose/hexose ratio (Bolouri Moghaddam and Van den Ende, ). Both pathways can elicit an immune response through the MAPK pathway, which phosphorylates target proteins and induces the synthesis of antimicrobial compounds, although the detailed mechanisms remain unclear (broken arrow). Cross‐talk between the hormonal, ROS and sugar‐dependent pathways (bidirectional arrows) can modulate the production of AMPs, which, in turn, stimulate the production of ROS and NO. ROS can be detoxified in the plant by antioxidants (inhibition arrow). Sugars contribute to the modulation or scavenging of ROS via the HXK‐dependent pathway (Bolouri‐Moghaddam et al., ), and to the production of NO via cell wall‐derived OGs, all of which can converge on the MAPK pathway to activate downstream defence genes (Wawer et al., ). ABA, abscisic acid; AMP, antimicrobial peptide; AOs, antioxidants; CK, cytokinins; cwINV, cell wall invertase; Glc, glucose; HXK, hexokinase; JA, jasmonic acid; MAMPs, microbe‐associated molecular patterns; MAPK, mitogen‐activated protein kinase; NO, nitric oxide; NPR1, NONEXPRESSOR OF PR GENES 1; OGs, oligogalacturonides; SA, salicylic acid; Suc, sucrose; Glc, Glucose; cwINV, cell wall invertase; ABA, abscisic acid; CK, cytokinins; JA, jasmonic acid; SA, salicylic acid.
